Molecular pathways involved in pancreas and liver differentiation from hES cells
Recent Advances and Prospects in the Differentiation of Pancreatic Cells From Human Embryonic Stem Cells. Josué Kunjom Mfopou, et al. Diabetes. 2010 Sep;59(9):2094-2101. PMC2927928, F3

Molecular pathways involved in pancreas and liver differentiation from hES cells. Four main pathways regulate the early stages of pancreas differentiation from definitive endoderm and control the acquisition of hepatic vs. pancreatic fate. Hedgehog signaling is well characterized as a potent inhibitor of pancreatic initiation (a) that is expressed in the hepatic domain (b) under the influence of FGF signaling. It functions in the establishment of organ domains. This pathway can be blocked by treatment with the alkaloid cyclopamine. Retinoic acid is expressed in the developing pancreas and participates in the induction of PDX1 expression (c). It is also suggested to contribute to hepatic gene expression to a certain degree (d). An inhibitory effect of retinoic acid on Smad1-5-8 phosphorylation (e) was demonstrated on hES-derived definitive endoderm seeded at low density, which contrasts with the early studies indicating activation of BMP signaling by retinoic acid. BMP is well described as an inhibitor of early pancreas development (f) in contrast to its requirement for hepatic initiation (g). This potent inhibitory effect at early stages gets reverted afterward and pancreatic progenitors require BMP signaling (f). The inhibition of BMP signaling in the pancreatic domain is under the control of Noggin (h). As for BMP pathway, FGF signaling via ERK/MAPK also controls early pancreas induction with high concentration being inhibitory (i) whereas low concentrations are required (j). In late stages, FGF plays in the proliferation of pancreas progenitors (j). On the contrary, this pathway represents an amplification signal (h) for the ALB+AFP+ hepatoblast. The markers displayed in the progenitors recall the current status of protein detection from differentiated hES cells.

Candidate Homo sapiens genes, from OCR of the figure and alias matching: PDX1, NKX6-1, FOXA2, AFP, SOX9, ALB, PTF1A, FGF2, FGF10
Candidate Mus musculus genes, from OCR of the figure and alias matching: Pdx1, Nkx6-1, Foxa2, Afp, Sox9, Alb, Ptf1a, tm, Fgf2, Fgf10
